Relations of Homo sapiens CDKN2AIP in Comparative Toxicogenomics Database, through Pathway Commons

CDKN2AIP is affected by (-)-epigallocatechin 3-gallate [PMID 22079256]; 2-palmitoylglycerol [PMID 37199045]; Copper [PMID 24690739]; FR900359 [PMID 37730182]; Gold [PMID 25523186]; Lactic Acid [PMID 30851411]; N(alpha)-methyl-L-tryptophan [PMID 31054353]; acrylamide [PMID 32763439]; aflatoxin B1 [PMID 27153756]; aristolochic acid A [PMID 33212167]; cadmium atom [PMID 35301059]; caffeine [PMID 35688186]; cisplatin [PMID 27392435, 27594783]; copper(II) oxide [PMID 22077320]; copper(II) sulfate [PMID 19549813]; coumestrol [PMID 19167446]; crocidolite asbestos [PMID 18687144]; cyclosporin A [PMID 20106945]; dicrotophos [PMID 28302478]; disulfiram [PMID 24690739]; ethyl methanesulfonate [PMID 23649840]; formaldehyde [PMID 23649840]; ivermectin [PMID 32959892]; leflunomide [PMID 28988120]; methyl methanesulfonate [PMID 23649840, 26011545].
CDKN2AIP is affected by ozone [PMID 35430440]; paracetamol [PMID 21420995, 33387578]; potassium chromate [PMID 22079256]; progesterone [PMID 18070364]; sulforaphane [PMID 31838189]; sunitinib [PMID 31533062]; valproic acid [PMID 23179753, 25979313, 27188386]; withaferin A [PMID 22973447]; zoledronic acid [PMID 24714768].